MNXR203887: reaction in the MetaNetX namespace

Reaction: H(+) (MNXM1) [side 1] + ADP (MNXM40333) [side 1] + a 2-demethylmenaquinone (MNXM739528) [side 1] + phosphate (MNXM9) [side 1] = ATP (MNXM3) [side 1] + a 2-demethylmenaquinone (MNXM739528) [side 2] + H2O (WATER) [side 1]
Mass and charge balanced. Transport between compartments.
Compounds:
- H(+) (MNXM1; mnx:PROTON), H, charge 1, SMILES [H+]
- ADP (MNXM40333; chebi:456216), C10H12N5O10P2, charge -3, SMILES NC1=NC=NC2=C1N=CN2[C@@H]1O[C@H](COP(=O)([O-])OP(=O)([O-])[O-])[C@@H](O)[C@H]1O
- a 2-demethylmenaquinone (MNXM739528; chebi:28192), C15H14O2, charge 0, SMILES CC(C)=CCC1=CC(=O)C2=CC=CC=C2C1=O
- phosphate (MNXM9; chebi:43474), HO4P, charge -2, SMILES [H]OP(=O)([O-])[O-]
- ATP (MNXM3; chebi:30616), C10H12N5O13P3, charge -4, SMILES NC1=NC=NC2=C1N=CN2[C@@H]1O[C@H](COP(=O)([O-])OP(=O)([O-])OP(=O)([O-])[O-])[C@@H](O)[C@H]1O
- H2O (WATER; mnx:WATER), H2O, charge 0, SMILES [H]O[H]

The same reaction in each source database:
- VMH 2DMMQ8abc: Water [cytosol] + ATP [cytosol] + 2-Demethylmenaquinone 8 [extracellular] => h [cytosol] + ADP [cytosol] + hydrogenphosphate [cytosol] + 2-Demethylmenaquinone 8 [cytosol]
- VMH 2DMMQ8abcpp: Water [cytosol] + ATP [cytosol] + 2-Demethylmenaquinone 8 [periplasm] => h [cytosol] + ADP [cytosol] + hydrogenphosphate [cytosol] + 2-Demethylmenaquinone 8 [cytosol]
